Type: protein
Organism: Homo sapiens

Curated causal relations that act on it:
IL1RL1 (Interleukin-1 receptor-like 1) up-regulates the activity of [this protein] by binding.
  Evidence (PMID 16286016; Homo sapiens, HEK-293 cell): As shown in Figure 3D, MyD88, IRAK, [this protein], and TRAF6 are all recruited to ST2 upon IL-33 stimulation.

MYD88 (Myeloid differentiation primary response protein MyD88) up-regulates the activity of [this protein] by binding.
  Evidence (PMID 12297423; Homo sapiens): Signaling between MyD88 and TRAF6 is mediated by members of the IL-1R-associated kinase (IRAK) family; however, the exact function of each IRAK protein remains controversial. IRAK-1 is required for the optimal transduction of IL-1R- and TLR-mediated signals, but IRAK-1 can be replaced by other IRAKs. Surprisingly, gene targeting studies show that the newest IRAK protein, IRAK-4, has an essential role in mediating signals initiated by IL-1R and TLR engagement.
  Evidence (PMID 17548806; Homo sapiens, B-lymphocyte): St2825 interfered with recruitment of irak1 and [this protein] by myd88, causing inhibition of il-1beta-mediated activation of nf-kappab transcriptional activity.

[this protein] ([this protein]) up-regulates the activity of [this protein] by phosphorylation at Ser346 (FAQTVMTsRIVGTTA), Thr342 (ASEKFAQtVMTSRIV), Thr345 (KFAQTVMtSRIVGTT).
  Evidence (PMID 24567333; Homo sapiens, monocyte): We show [this protein] autophosphorylation occurs by an intermolecular reaction and that autophosphorylation is required for full catalytic activity of the kinase. Phosphorylation of any two of the residues thr-342, thr-345, and ser-346 is required for full activity
  Evidence (PMID 17141195; Homo sapiens, HEK-293 cell): The present data indicate that the kinase activity of irak-4 is dependent on the autophosphorylations at t342

IRAK3 (Interleukin-1 receptor-associated kinase 3) down-regulates [this protein] by binding.
  Evidence (PMID 25290089; Homo sapiens): Irak3 exerts negative regulatory effects through preventing (i) the dissociation of irak1 and [this protein] from myd88 irak3 negatively regulates irak signalling through suppression of [this protein] and irak1 activation

Regulated entity: IRAK4
Identifier: Q9NWZ3
Protein name: Interleukin-1 receptor-associated kinase 4